Tetramethylphenylenediamine
organism not stated, Comparative Toxicogenomics Database, MeSH D013772

Effects on cell and tissue processes:
- Tetramethylphenylenediamine inhibits the reaction [doxorubicin-iron complex results in increased linoleic acid metabolic process] (PMID 25920575)
